Pathway figure: Trp biosynthetic pathway and proposed mechanism of action of IPA
Paper: Gut Microbiota Metabolite Indole Propionic Acid Targets Tryptophan Biosynthesis in Mycobacterium tuberculosis. Dereje Abate Negatu, et al. mBio. 2019 Mar-Apr;10(2):e02781-18. PMC6437058, F2

Caption: Trp biosynthetic pathway and proposed mechanism of action of IPA. Negative-feedback inhibition by Trp and the proposed inhibitory activity of IPA on anthranilate synthase TrpE are indicated. CM, chorismate mutase. (Inset) The known Trp biosynthesis inhibitor fluoro-anthranilate is a substrate of TrpD and is converted to fluoro-tryptophan (, ).
